Organism: Homo sapiens

Regulation collected from pathway and interaction resources:
- WNT3 (Proto-oncogene Wnt-3) activates [this gene product] [CellCall, CellTalkDB, EMBRACE, Fantom5, HINT, NetPath, Ramilowski2015, STRING, Wang, connectomeDB2020, iTALK; PMID 24032637, 18313787, 21314951, 25892522]
- WNT7A (Protein Wnt-7a) activates [this gene product] [NetPath, SIGNOR, Wang; PMID 19497282, 22944199, 23290138]
- WNT8A (Protein Wnt-8a) activates [this gene product] [SignaLink3, Wang; PMID 10097073, 23331499]
- MYOC (Myocilin) acts on [this gene product] [Cellinker, EMBRACE, Fantom5, Ramilowski2015, connectomeDB2020, iTALK, talklr; PMID 19188438]
- PKN1 (Serine/threonine-protein kinase N1) activates [this gene product] [SignaLink3; PMID 24114839]
- WNT1 (Proto-oncogene Wnt-1) activates [this gene product] [CellCall, CellTalkDB, EMBRACE, Fantom5, STRING, Wang, iTALK; PMID 32196115]
- WNT10B (Protein Wnt-10b) activates [this gene product] [CellCall, Wang, connectomeDB2020; PMID 29979633]
- WNT11 (Protein Wnt-11) activates [this gene product] [CellCall, CellChatDB, CellTalkDB, EMBRACE, Fantom5, HPMR, Ramilowski2015, SIGNOR, Wang, connectomeDB2020, iTALK; PMID 10862746]
- WNT2 (Protein Wnt-2) activates [this gene product] [CellCall, CellTalkDB, Fantom5, Ramilowski2015, STRING, Wang, connectomeDB2020, iTALK; PMID 23815780]
- WNT2B (Protein Wnt-2b) activates [this gene product] [CellCall, Wang, connectomeDB2020; PMID 18567805]
- WNT3A (Protein Wnt-3a) activates [this gene product] [CellCall, CellTalkDB, EMBRACE, Fantom5, Ramilowski2015, STRING, Wang, connectomeDB2020, iTALK; PMID 18215320]
- WNT5A (Protein Wnt-5a) activates [this gene product] [CellCall, CellChatDB, CellTalkDB, EMBRACE, Fantom5, HPMR, Ramilowski2015, STRING, Wang, connectomeDB2020, iTALK; PMID 10990458]
- WNT6 (Protein Wnt-6) activates [this gene product] [CellCall, Wang, connectomeDB2020; PMID 27122540]
- Signalling regulators without a cited paper, each inhibits [this gene product]: RNF43, ZNRF3 [KEGG-MEDICUS]; SFRP1, SFRP2, SFRP4, SFRP5 [Wang]
- Signalling regulators without a cited paper, each activates [this gene product]: ROR1, ROR2, RYK [CellChatDB-cofactors]; WNT10A, WNT16, WNT4, WNT7B, WNT8B, WNT9A, WNT9B [Wang]; WNT5B [CellCall, CellChatDB, Wang]
- CTNNB1 (Catenin beta-1) induces transcription of [this gene product] [TFactS; PMID 12095419, 15473860]
- AR (Androgen receptor) regulates transcription of [this gene product] [HTRIdb; PMID 20610535]
- MYCN (N-myc proto-oncogene protein) induces transcription of [this gene product] [HTRI, HTRIdb, DoRothEA confidence D; PMID 16093321]
- hsa-miR-1-3p targets the mRNA of [this gene product] [miRTarBase; PMID 23939491, 26497855]
- hsa-miR-1-5p targets the mRNA of [this gene product] [miRTarBase; PMID 33215510]
- hsa-miR-27b targets the mRNA of [this gene product] [miRTarBase; PMID 26780940]
- hsa-miR-485-5p targets the mRNA of [this gene product] [miRTarBase; PMID 28364602]
- Binding partners, no direction known: DLG1 [Cui2007, HPRD, Wang; PMID 12067714]; DLG4 [Cui2007, HPRD, Lit-BM-17, SPIKE, Wang; PMID 12067714]; [this gene product] [HINT, NetPath; PMID 28377511, 29632413, 18313787]; MAGI3 [CancerCellMap, Cui2007, HPRD, Wang; PMID 15195140]; SDCBP [HINT, IntAct; PMID 18256285]; UBQLN1 [HPRD, HuRI, IntAct, SPIKE; PMID 16189514, 31515488, 32296183, 16713569]; UBQLN4 [HPRD, SPIKE; PMID 16713569]

Intercellular roles and location: adhesion, cell adhesion, cell surface, extracellular, intracellular, matrix adhesion, plasma membrane, plasma membrane transmembrane, receptor, transmembrane
NetPath pathways: Wnt
SignaLink pathways: WNT

Target: FZD7
Identifier: O75084
Protein name: Frizzled-7